Felbamate
Gallus gallus, Comparative Toxicogenomics Database, MeSH D000078328

Felbamate results in increased expression of mRNA:
- ALAS1 (PMID 9222176)
